Organism: Caulobacter vibrioides (strain ATCC 19089 / CIP 103742 / CB 15) (Caulobacter crescentus)

Sub-pathway: dimethylallyl diphosphate from (2E)-4-hydroxy-3-methylbutenyl diphosphate
Step 1 of 1: 4-hydroxy-3-methylbut-2-enyl diphosphate reductase, gene ispH (CC_3361), UniProt Q9A345, EC 1.17.7.4
  isopentenyl diphosphate + 2 oxidized [2Fe-2S]-[ferredoxin] + H2O = (2E)-4-hydroxy-3-methylbut-2-enyl diphosphate + 2 reduced [2Fe-2S]-[ferredoxin] + 2 H(+) [RHEA:24488]
  dimethylallyl diphosphate + 2 oxidized [2Fe-2S]-[ferredoxin] + H2O = (2E)-4-hydroxy-3-methylbut-2-enyl diphosphate + 2 reduced [2Fe-2S]-[ferredoxin] + 2 H(+) [RHEA:24825]
  Cofactors: [4Fe-4S] cluster
  Evidence for the pathway: by sequence model

Pathway: dimethylallyl diphosphate biosynthesis (isoprenoid biosynthesis) in Caulobacter vibrioides (strain ATCC 19089 / CIP 103742 / CB 15) (Caulobacter crescentus).
